# fibromodulin
KEGG ortholog K08121
Symbol: FMOD

Pathways
* TGF-beta signaling pathway (map04350)

Functional classification
* KEGG Orthology (KO) > Brite Hierarchies > Protein families: signaling and cellular processes > Proteoglycans
* Proteoglycans > Extracellular matrix (ECM) proteoglycans > Small leucine-rich proteoglycan (SLRP) family > class II

Genes in model organisms
* Homo sapiens (human): FMOD
* Mus musculus (house mouse): Fmod
* Rattus norvegicus (rat): Fmod
* Danio rerio (zebrafish): fmoda, fmodb

References
* Antonsson P et al. Structure and deduced amino acid sequence of the human fibromodulin gene. Biochim Biophys Acta 1174:204-6 (1993) PMID:8357838
